Drd5 (MGI:MGI:94927)
Organism: Mus musculus
Type: Gene Ontology causal activity model

Annotated activities:
- Drd5 has dopamine neurotransmitter receptor activity [GO_REF:0000008]
- Drd5 has dopamine neurotransmitter receptor activity, coupled via Gs; occurs in hippocampus [PMID 16962565]
- Drd5 has dopamine neurotransmitter receptor activity, coupled via Gs [PMID 13679419]
- Drd5 has dopamine neurotransmitter receptor activity, coupled via Gs; occurs in amygdala [PMID 16962565]
- Drd5 acts causally upstream of or within transmission of nerve impulse [PMID 12867509]
- Drd5 acts causally upstream of or within associative learning [PMID 15696326]
- Drd5 acts causally upstream of or within adenylate cyclase-activating G protein-coupled receptor signaling pathway [GO_REF:0000008]
- Drd5 acts causally upstream of or within regulation of female receptivity [PMID 15696326]
- Drd5 acts causally upstream of or within long-term synaptic depression [PMID 13679419]
- Drd5 acts causally upstream of or within negative regulation of blood pressure [PMID 12486173]
- Drd5 acts causally upstream of or within regulation of systemic arterial blood pressure by vasopressin [PMID 12486173]
- Drd5 acts causally upstream of or within mating behavior [PMID 15696326]
- Drd5 acts causally upstream of or within norepinephrine-epinephrine vasoconstriction involved in regulation of systemic arterial blood pressure [PMID 12486173]
- Drd5 acts causally upstream of or within response to amphetamine [PMID 11823893]
- Drd5 acts causally upstream of or within response to cocaine [PMID 12768268]
- Drd5 acts causally upstream of or within wound healing (occurs in stomach mucosa) [PMID 11595429]
- Drd5 acts causally upstream of or within sensitization [PMID 11823893]
Other statements:
- Drd5 (located in brush border membrane (part of renal proximal tubule)) [PMID 15598876]
- Drd5 (located in cilium) [PMID 28154160]